Regulator: hsa-miR-30d-5p
Type: microRNA
Organism: Homo sapiens
Identifier: URS000005CF5F_9606

Targets:
1. hsa-miR-30d-5p (microRNA) represses the expression of BECN1 by post transcriptional regulation. PMID 24345332
2. hsa-miR-30d-5p (microRNA) represses the expression of GNAI2 by post transcriptional regulation. PMID 20054866